3,4,5,4'-tetramethoxystilbene
Gallus gallus, Comparative Toxicogenomics Database, MeSH C482492

Effects on cell and tissue processes:
- 3,4,5,4'-tetramethoxystilbene affects negative regulation of angiogenesis, in Blood Vessels (PMID 23770989)
